Enzyme: thymidine kinase
EC 2.7.1.21
Class: Transferases > Transferring phosphorus-containing groups > Phosphotransferases with an alcohol group as acceptor
Systematic name: ATP:thymidine 5'-phosphotransferase
Also called: thymidine kinase (phosphorylating); 2'-deoxythymidine kinase; deoxythymidine kinase (phosphorylating)

Reaction
  ATP + thymidine = ADP + dTMP

Reactions in KEGG
  ATP + Thymidine <=> ADP + dTMP (R01567)
  ATP + Deoxyuridine <=> ADP + dUMP (R02099)
  5-Fluorodeoxyuridine + ATP <=> 5-Fluorodeoxyuridine monophosphate + ADP (R08233)

Substrates
  ATP; thymidine

Products
  ADP; dTMP

Pathways
  Pyrimidine metabolism (map00240)
  Drug metabolism - other enzymes (map00983)
  Metabolic pathways (map01100)

Comment
  Deoxyuridine can also act as acceptor, and dGTP can act as a donor. The deoxypyrimidine kinase complex induced by Herpes simplex virus catalyses this reaction as well as those of EC 2.7.1.114 (AMP---thymidine kinase), EC 2.7.1.118 (ADP---thymidine kinase) and EC 2.7.4.9 (dTMP-kinase).

Orthologs
  thymidine kinase (tdk, TK, K00857): human TK1, TK2; Arabidopsis TK1a, TK1b; E. coli tdk

History
  EC 2.7.1.21 created 1961, deleted 1972, reinstated 1976 (EC 2.7.1.75 created 1972, incorporated 1976)

References
  Falke D et al. Adenosine diphosphate: thymidine 5'-phosphotransferase, a new enzyme activity, associated with the Herpes simplex virus-induced deoxypyrimidine kinase. Biochim Biophys Acta 708:99-103 (1982) PMID:6293576
  Kizer DE and Holman L. Purification and properties of thymidine kinase from regenerating rat liver. Biochim Biophys Acta 350:193-200 (1974) PMID:4407348
  OKAZAKI R and KORNBERG A. DEOXYTHYMIDINE KINASE OF ESCHERICHIA COLI. I. PURIFICATION AND SOME PROPERTIES OF THE ENZYME. J Biol Chem 239:269-74 (1964) PMID:14114853
